AndC, Dehydrogenase (MITE MITE0000355; uniprot A0A097ZPC9, genpept BAP81857.1)

Organism: Aspergillus stellatus
Cluster: anditomin (MIBiG BGC0002612)
Short-chain dehydrogenase/reductase

Reaction 1: oxidation. Oxidation of meroterpenoid intermediate in the anditomin biosynthetic pathway.
  CC1=C2O[C@@]3(C)CCC4C(C)(C)[C@@H](O)CC[C@]4(C)C3C[C@]2(C)C2=C(C(=O)OC2)C1=O => CC1=C2O[C@@]3(C)CCC4C(C)(C)C(=O)CC[C@]4(C)C3C[C@]2(C)C2=C(C(=O)OC2)C1=O (Conversion of preandiloid A at C-3 hydroxyl to give preandiloid B.)
  reaction SMARTS: [#8]=[#6]1-[#6]2-[#6](=[#8])-[#6](-[#6])=[#6]3-[#8]-[#6@@]4(-[#6](-[#6]-[#6@]-3(/[#6])-[#6]=2-[#6]-[#8]-1)-[#6@]1(/[#6])-[#6](-[#6@@](-[#6@](-[#6]-[#6]-1)/[#8])(\[#6])/[#6])-[#6]-[#6]-4)\[#6]>>[#8]=[#6]1-[#6]2-[#6](=[#8])-[#6](-[#6])=[#6]3-[#8]-[#6@@]4(-[#6](-[#6]-[#6@]-3(/[#6])-[#6]=2-[#6]-[#8]-1)-[#6@]1(/[#6])-[#6](-[#6@@](-[#6](-[#6]-[#6]-1)=[#8])(\[#6])/[#6])-[#6]-[#6]-4)\[#6]
  evidence: Heterologous expression; doi:10.1021/ja508127q

References: doi:10.1021/ja508127q